Pathway figure: Potential intracellular target points for (i) acute alcohol and (ii) chronic alcohol in a stylized cell
Paper: Innate Immunity and Alcohol. Shinwan Kany, et al. J Clin Med. 2019 Nov;8(11):1981. PMC6912266, F1
Possible Homo sapiens genes, matched automatically to the figure's text: LBP, LTB, CD40, TRAF6, MYD88, IRAK1, IRAK4, RELB, REL, MPO, NLRP3
Possible Mus musculus genes, matched automatically to the figure's text: Lbp, Ltb, Cd40, Traf6, Myd88, Irak1, Irak4, Relb, Rel, Mpo, Nlrp3

Caption: Potential intracellular target points for (i) acute alcohol and (ii) chronic alcohol in a stylized cell. The induction of canonical NF-κB with p50–p65 translocation to nucleus via pattern recognition receptors (PRR) is outlined by, for example, TLR4 and MyD88 activation. The non-canonical NF-κB pathway with p52-RelB is detailed with CD40 as the respective receptor. Either pathway leads to the transcription of inflammatory cytokines (e.g., TNF-α or important immune regulatory proteins potentiating, for example, inflammasome formation.) Inflammasome formation itself is comprised of ASC, Caspase-1, and NLRP3 and regulated via ionic currents or intracellular PRRs, like nucleotide-binding oligomerization domain (NOD). Another cell compartment under alcohol influence is the phagosome needed for ingestion and destruction of pathogens using an array of reactive oxygen species.
